HUWE1-associated protein modifying stress responses 1
KEGG ortholog K27699
Symbol: HAPSTR1

## Functional classification
KEGG Orthology (KO) > Brite Hierarchies > Protein families: genetic information processing > Ubiquitin system
Ubiquitin system > Ubiquitin ligases (E3) > HECT type E3 > HECT type E3 associated proteins

## Genes in model organisms
Homo sapiens (human): HAPSTR1
Mus musculus (house mouse): Hapstr1
Drosophila melanogaster (fruit fly): CG4768
Caenorhabditis elegans (nematode): haps-1
Rattus norvegicus (rat): Hapstr1
Danio rerio (zebrafish): hapstr1b, hapstr1a

## References
Amici DR et al. C16orf72/HAPSTR1 is a molecular rheostat in an integrated network of stress response pathways. Proc Natl Acad Sci U S A 119:e2111262119 (2022) doi:10.1073/pnas.2111262119
